pppA2'p5'A2'p5'A (Homo sapiens): relations recorded in HumanCyc
Pathway Commons derived these pairs by rule from the database's reactions. Any PMIDs belong to those reactions, and may not test the pair.

pppA2'p5'A2'p5'A is produced from ATP(4-).